DNA-N4-Methylcytosine (cpd26897) in ModelSEED biochemistry

formula C10H13N3O10P2R2, charge -2; SMILES *OP(=O)([O-])OC[C@H]1O[C@@H](n2ccc(NC)nc2=O)C[C@@H]1OP(=O)([O-])O*

Synonyms: a DNA-N4-methylcyosine; an N4-methylcytosine in DNA

MetaCyc DNA-N4-Methylcytosine

Formed in:
- S-Adenosyl-L-methionine + DNA-Cytosines <=> S-Adenosyl-homocysteine + H+ + DNA-N4-Methylcytosine (rxn17403, EC 2.1.1.113)
- S-Adenosyl-L-methionine + DNA cytosine <=> S-Adenosyl-homocysteine + DNA-N4-Methylcytosine (rxn37908, EC 2.1.1.113)